MarR regulon
Escherichia coli str. K-12 substr. MG1655, RegPrecise 3

Biological process: Antibiotic resistance
Effector: Salicylate; Tetracycline; Chloramphenicol
Regulator family: MarR
Regulator locus tag: b1530
Regulog: MarR - Enterobacteriales
Regulator type: Transcription factor
Regulation mode: repressor
Size: 3 genes in 1 operons
Method: comparative genomics reconstruction; positions are relative to the first gene's start codon

Regulated operons:
- marR-marA-marB. Sites: TATACTTGCCTGGGCAATATTA at -57 (score 6.8); ATTACTTGCCAGGGCAACTAAT at -22 (score 6.3). Genes: marR (b1530): DNA-binding transcriptional repressor MarR; marA (b1531): DNA-binding transcriptional activator MarA; marB (b1532): multiple antibiotic resistance protein.
